Physiological Nitric Oxide (NO) formation pathways
Nitric Oxide and Related Aspects Underlying Angina. Carolina Baraldi Araujo Restini, et al. Open Cardiovasc Med J. 2017;11:33-46. PMC5418930, F1

Physiological Nitric Oxide (NO) formation pathways. NO production using xanthine oxidoreductase (XOR) can be synchronized with nitric oxide synthase (NOS). NO turnover pathway is dependent on co-substracts as molecular oxygen (O2) and NADPH and cofactors such flavin adenine dinucleotide (FAD), flavin mononucleotide (FMN), tetrahydrobiopterin (BH4), heme and binding calmodulin (CAL) for NO synthesis.
